Ortholog: protein BEX5
KEGG ortholog K28471
Symbol: BEX5

Genes in model organisms:
- Homo sapiens (human): BEX5
